Organism: Cereibacter sphaeroides (strain ATCC 17023 / DSM 158 / JCM 6121 / CCUG 31486 / LMG 2827 / NBRC 12203 / NCIMB 8253 / ATH 2.4.1.) (Rhodobacter sphaeroides)

Sub-pathway: D-ribose 5-phosphate from D-ribulose 5-phosphate (non-oxidative stage)
Step 1 of 1: Ribose-5-phosphate isomerase A, gene rpiA (RHOS4_19650), UniProt Q3J101, EC 5.3.1.6
  aldehydo-D-ribose 5-phosphate = D-ribulose 5-phosphate [RHEA:14657]
  Function: Catalyzes the reversible conversion of ribose-5-phosphate to ribulose 5-phosphate.
  Evidence for the pathway: by sequence model

Sub-pathway: D-glyceraldehyde 3-phosphate and beta-D-fructose 6-phosphate from D-ribose 5-phosphate and D-xylulose 5-phosphate (non-oxidative stage)
Step 2 of 3: Transaldolase, gene tal (RHOS4_21660), UniProt Q3J0F0, EC 2.2.1.2
  D-sedoheptulose 7-phosphate + D-glyceraldehyde 3-phosphate = D-erythrose 4-phosphate + beta-D-fructose 6-phosphate [RHEA:17053]
  Location: Cytoplasm
  Evidence for the pathway: by sequence model

Pathway: pentose phosphate pathway (carbohydrate degradation) in Cereibacter sphaeroides (strain ATCC 17023 / DSM 158 / JCM 6121 / CCUG 31486 / LMG 2827 / NBRC 12203 / NCIMB 8253 / ATH 2.4.1.) (Rhodobacter sphaeroides).
